A KEGG ortholog group

This ortholog is serine protease inhibitor Kazal-type 6/7/9.
KEGG ortholog K23603
Symbol: SPINK6_7_9

[Genes in model organisms]
- Homo sapiens (human): SPINK6, SPINK9, SPINK7
- Mus musculus (house mouse): Gm36368, Spink7, Spink6, Spink12
- Rattus norvegicus (rat): Spink9, 102547035, Spink6, Spink7
